MNXR169269: reaction in the MetaNetX namespace

Reaction: 1,2-dioctanoyl-3-O-beta-D-galactosyl-sn-glycerol + H2O = octanoyl-3-(beta-D-galactosyl)-sn-glycerol + octanoate
Not balanced or not checked.

The same reaction in each source database:
- Rhea 48696: 1,2-dioctanoyl-3-O-beta-D-galactosyl-sn-glycerol + H2O = octanoyl-3-(beta-D-galactosyl)-sn-glycerol + octanoate + H(+)
